Emerging mechanisms and targeted therapy of ferroptosis in cancer
Emerging mechanisms and targeted therapy of ferroptosis in cancer. Haiyan Wang, et al. Mol Ther. 2021 Jul 7;29(7):2185-2208. PMC8261167, F1

Mechanisms of glutathione-mediated ferroptosisFirst, the pathways of system Xc−/GSH/GPX4 are shown. Following uptake by system Xc−, cystine is catalyzed to GSH by GCL and GSS. GPX4 converts GSH to GSSH to reduce lipid ROS production and inhibit ferroptosis. Second, the transsulfuration pathway is shown. Methionine is catalyzed to cysteine by transferase, CBS, and CTH to produce GSH. BAP1, ATF3, Beclin1, and p53 inhibit SLC7A11, increasing cystine uptake and leading to ferroptosis.

Candidate Homo sapiens genes, from OCR of the figure and alias matching: BAP1, ATF3, SLC7A11, SLC3A2, CBS, CTH, GLS, GSS, SLC1A5, SLC38A1, GPX4
